Glucarate dehydratase (gudD, b2787, UniProt P0AES2); also called GDH, GlucD

Organism: Escherichia coli K-12 MG1655
EC: 4.2.1.40
General function: Involved in magnesium ion binding
Specific function: Catalyzes the dehydration of glucarate to 5-keto-4- deoxy-D-glucarate (5-kdGluc). Also acts on L-idarate

Pathways:
superpathway of D-glucarate and D-galactarate degradation (PW000795)

Metabolites:
2-Dehydro-3-deoxy-D-glucarate; 5-Dehydro-4-deoxy-D-glucarate; 5-dehydro-4-deoxy-D-glucarate(2−); Glucaric acid; Water

Gene Ontology:
Function: binding; carbon-oxygen lyase activity; catalytic activity; cation binding; glucarate dehydratase activity; hydro-lyase activity; ion binding; lyase activity; magnesium ion binding; metal ion binding
Process: aldaric acid metabolic process; carbohydrate metabolic process; glucarate catabolic process; glucarate metabolic process; metabolic process; primary metabolic process

References:
PMID 9278503, PMID 10769114, PMID 11513584, PMID 16738553, PMID 9772162, PMID 9205837